SynGO synapse annotation of Neto2
Organism: Rattus norvegicus
Type: Gene Ontology causal activity model
Rationale: Fig.8: "Neto1 and Neto2 increase GluK1 receptor surface trafficking and biophysical properties." - "In addition to measuring the size of the peak currents, we also measured the rate of deactivation and desensitization, parameters that might be affected by Neto proteins. Neto1 had no effect on the deactivation of GluK1-mediated currents, but Neto2 did slow deactivation (Figure 8D). By contrast, Neto1 enhanced the rate of desensitization, whereas Neto2 slowed the rate of desensitization (Figure 8E), in agreement with previous results (Copits et al., 2011).". Experimental description: - "The cDNAs of rat GluK1 (gift from Dr. Stephen F. Heinemann), mouse Neto1 (purchased from Open Biosystems) and rat Neto2 (gift from Dr. Susumu Tomita) as well as the Neto1 and Neto2 mutants were subcloned into pCAGGS vector for biolistic transfection." - "Organotypic hippocampal slice cultures were made as previously described (Schnell et al., 2002). Slices from P6-P8 rats ..."

Annotated activities:
1. activity of Neto2 [over expression analysis, patch-clamp recording: PMID 26720915]
   part of: obsolete regulation of postsynaptic neurotransmitter receptor activity (occurs in glutamatergic synapse (part of hippocampal formation)) [PMID 26720915]

Gene products: Neto2